MNXR157311: FAD transport to mitochondria from the cytosol

Reaction: FAD (MNXM1364149) [side 1] + ADP (MNXM40333) [side 2] = FAD (MNXM1364149) [side 2] + ADP (MNXM40333) [side 1]
Mass and charge balanced. Transport between compartments.

The same reaction in each source database:
- BiGG FADt_h (FAD transport to mitochondria from the cytosol): ADP C10H12N5O10P2 [cytosol] + Flavin adenine dinucleotide oxidized [mitochondrion] = Flavin adenine dinucleotide oxidized [cytosol] + ADP C10H12N5O10P2 [mitochondrion]
- Rhea 73183: FAD(out) + ADP(in) = FAD(in) + ADP(out)
